Compound: Acebutolol
KEGG compound C06803

## Properties
- Formula: C18H28N2O4
- Exact mass: 336.2049
- Mol weight: 336.43

## Comment
- Same as: D02338

## Cross-references
- CAS: 37517-30-9
- PubChem: 9022
- ChEBI: 2379
- J-GLOBAL: J252.821E
